Relations of Homo sapiens HK2 in Recon X, through Pathway Commons
The pairs below are inferred automatically from reactions and complexes. Any citations are for those, not for the pair itself.

HK2 catalyses a step that follows the step catalysed by GANC [PMID 2177945, 7018580, 12370436, 21177945]; GBA1 [PMID 2177945, 15982918, 21177945]; MAN2C1; PGGHG; PYGB [PMID 3346228]; PYGL [PMID 3346228]; PYGM [PMID 3346228]; SLC2A1 [PMID 1701966, 1756912, 1871135, 1918382, 2182619, 2656669 and 55 more]; SLC2A10 [PMID 1701966, 1756912, 1871135, 1918382, 2182619, 2656669 and 54 more]; SLC2A11 [PMID 1634504, 1695905, 1701966, 2182619, 2656669, 3103217 and 26 more]; SLC2A12 [PMID 1701966, 1756912, 1871135, 1918382, 2182619, 2656669 and 54 more]; SLC2A14 [PMID 1701966, 1756912, 1871135, 1918382, 2182619, 2656669 and 54 more]; SLC2A2 [PMID 1634504, 1695905, 1701966, 1756912, 1871135, 1918382 and 57 more]; SLC2A3 [PMID 1701966, 1756912, 1871135, 1918382, 2182619, 2656669 and 54 more]; SLC2A4 [PMID 1701966, 1756912, 1871135, 1918382, 2182619, 2656669 and 54 more]; SLC2A5 [PMID 1634504, 1695905, 1701966, 2182619, 3399500, 8419132 and 9 more]; SLC2A6 [PMID 1701966, 1756912, 1871135, 1918382, 2182619, 2656669 and 54 more]; SLC2A7 [PMID 1634504, 1695905, 1701966, 2182619, 2656669, 3103217 and 26 more]; SLC2A8 [PMID 1634504, 1695905, 1701966, 1756912, 1871135, 1918382 and 57 more]; SLC2A9 [PMID 1701966, 2182619, 2656669, 3103217, 3170580, 3399500 and 23 more]; SLC5A1 [PMID 1415574, 1871135, 2490366, 7150652, 8063771, 8325892 and 17 more]; SLC5A10 [PMID 1372904, 1415574, 7537337, 7789985, 8282810, 11133510 and 3 more]; SLC5A12 [PMID 1372904, 1415574, 7537337, 7789985, 8282810, 11133510 and 3 more]; SLC5A2 [PMID 1372904, 1415574, 1871135, 7150652, 7537337, 7789985 and 17 more]; SLC5A3 [PMID 1372904, 1415574, 7537337, 7789985, 8282810, 11133510 and 3 more].
HK2 catalyses a step that follows the step catalysed by SLC5A9 [PMID 1372904, 1415574, 1871135, 7150652, 7537337, 7789985 and 17 more]; SORD [PMID 14965227].
HK2 catalyses a step that precedes the step catalysed by ALDH5A1 [PMID 4276999, 11945275]; G6PD [PMID 1871135, 2177945, 4382012, 5666113, 7150652, 8119488 and 11 more]; GFPT1 [PMID 1460020, 10198162, 11842094]; GFPT2 [PMID 1460020, 10198162, 11842094]; GNPDA1 [PMID 9714720]; GNPDA2 [PMID 9714720]; GNPNAT1; GPI [PMID 2241164, 8530082, 19064002]; ISYNA1 [PMID 2177945, 12941308, 15024000, 21177945]; KIAA0319 [PMID 4276999, 11945275]; MPI; NANS [PMID 10749855]; PFKFB1; PFKFB2; PFKFB3; PFKFB4; PFKL; PFKM; PFKP; PGM1 [PMID 1871135, 2177945, 2533352, 4829444, 7150652, 7902568 and 10 more]; PGM2 [PMID 2177945, 2533352, 4829444, 21177945]; PMM1; TALDO1; TKT; TKTL2.
HK2 controls consumption of D-fructose; D-glucopyranose [PMID 2177945, 21177945]; D-glucosamine; D-mannose.
HK2 controls production of D-fructose 6-phosphate(2-); D-glucopyranose 6-phosphate(2-); D-glucosamine 6-phosphate; D-mannose 6-phosphate.